# anaerobic magnesium-protoporphyrin IX monomethyl ester cyclase
EC 1.21.98.3
Class: Oxidoreductases > Catalysing the reaction X-H + Y-H = X-Y > With other, known, physiological acceptors
Systematic name: magnesium-protoporphyrin-IX 13-monomethyl ester,S-adenosyl-L-methionine:H2O oxidoreductase (hydroxylating)
Also called: bchE (gene name); MPE cyclase (ambiguous)

Reaction:
magnesium-protoporphyrin IX 13-monomethyl ester + 3 S-adenosyl-L-methionine + H2O = 3,8-divinyl protochlorophyllide a + 3 5'-deoxyadenosine + 3 L-methionine (overall reaction)
(1a) magnesium-protoporphyrin IX 13-monomethyl ester + S-adenosyl-L-methionine + H2O = 131-hydroxy-magnesium-protoporphyrin IX 13-monomethyl ester + 5'-deoxyadenosine + L-methionine
(1b) 131-hydroxy-magnesium-protoporphyrin IX 13-monomethyl ester + S-adenosyl-L-methionine = 131-oxo-magnesium-protoporphyrin IX 13-monomethyl ester + 5'-deoxyadenosine + L-methionine
(1c) 131-oxo-magnesium-protoporphyrin IX 13-monomethyl ester + S-adenosyl-L-methionine = 3,8-divinyl protochlorophyllide a + 5'-deoxyadenosine + L-methionine

Reactions in KEGG:
Magnesium protoporphyrin monomethyl ester + 3 S-Adenosyl-L-methionine + H2O <=> Divinylprotochlorophyllide + 3 5'-Deoxyadenosine + 3 H2O (R11494)
Magnesium protoporphyrin monomethyl ester + S-Adenosyl-L-methionine + H2O <=> 13(1)-Hydroxy-magnesium-protoporphyrin IX 13-monomethyl ester + 5'-Deoxyadenosine + L-Methionine (R06268)
13(1)-Hydroxy-magnesium-protoporphyrin IX 13-monomethyl ester + S-Adenosyl-L-methionine <=> 13(1)-Oxo-magnesium-protoporphyrin IX 13-monomethyl ester + 5'-Deoxyadenosine + L-Methionine (R06269)
13(1)-Oxo-magnesium-protoporphyrin IX 13-monomethyl ester + S-Adenosyl-L-methionine <=> Divinylprotochlorophyllide + 5'-Deoxyadenosine + L-Methionine (R06270)

Substrates:
magnesium-protoporphyrin IX 13-monomethyl ester; S-adenosyl-L-methionine; H2O; 131-hydroxy-magnesium-protoporphyrin IX 13-monomethyl ester; 131-oxo-magnesium-protoporphyrin IX 13-monomethyl ester

Products:
3,8-divinyl protochlorophyllide a; 5'-deoxyadenosine; L-methionine; 131-hydroxy-magnesium-protoporphyrin IX 13-monomethyl ester; 131-oxo-magnesium-protoporphyrin IX 13-monomethyl ester

Pathways:
Porphyrin metabolism (map00860)

Comment:
This radical AdoMet enzyme participates in the biosynthesis of chlorophyllide a in anaerobic bacteria, catalysing the formation of an isocyclic ring. Contains a [4Fe-4S] cluster and a cobalamin cofactor. The same transformation is achieved in aerobic organisms by the oxygen-dependent EC 1.14.13.81, magnesium-protoporphyrin IX monomethyl ester (oxidative) cyclase. Some facultative phototrophic bacteria, such as Rubrivivax gelatinosus, possess both enzymes.

Orthologs:
anaerobic magnesium-protoporphyrin IX monomethyl ester cyclase (bchE, K04034)

History:
EC 1.21.98.3 created 2016

References:
Yang ZM and Bauer CE. Rhodobacter capsulatus genes involved in early steps of the bacteriochlorophyll biosynthetic pathway. J Bacteriol 172:5001-10 (1990) PMID:2203738
Gough SP et al. Anaerobic chlorophyll isocyclic ring formation in Rhodobacter capsulatus requires a cobalamin cofactor. Proc Natl Acad Sci U S A 97:6908-13 (2000) PMID:10841582
Ouchane S et al. Aerobic and anaerobic Mg-protoporphyrin monomethyl ester cyclases in purple bacteria: a strategy adopted to bypass the repressive oxygen control system. J Biol Chem 279:6385-94 (2004) PMID:14617630
Booker SJ. Anaerobic functionalization of unactivated C-H bonds. Curr Opin Chem Biol 13:58-73 (2009) PMID:19297239
